FRMD6 (FERM domain containing 6)
Signalling relations curated in SPIKE. Organism: Homo sapiens.

Interacts with: TSC22D4 (IP) [PMID 16189514, 16713569]; MLH1 (IP) [PMID 16189514]; CSRNP2 (Y2H) [PMID 16189514]; RASSF8 (Y2H) [PMID 17145710]; YWHAG (Y2H) [PMID 15324660, 17145710]; YWHAB (Y2H) [PMID 15324660, 17145710]